OLEO2, oleosin 2 (Arabidopsis thaliana)

Lipid-related gene in the LIPID MAPS Proteome Database (LMP010700). Gene ID 834040. UniProt Q39165.

Synonyms: OLE2; OLEO2; oleosin 2; OLEOSIN 2
Alternate names: oleosin 2
Function: May have a structural role to stabilize the lipid body during desiccation of the seed by preventing coalescence of the oil. Probably interacts with both lipid and phospholipid moieties of lipid bodies. May also provide recognition signals for specific lipase anchorage in lipolysis during seedling growth (By similarity). {ECO:0000250}.
Ptm: Ubiquitinated. {ECO:0000269 PubMed:19292762}.
Similarity: Belongs to the oleosin family. {ECO:0000305}.
Subcellular Location: Lipid droplet {ECO:0000250}. Membrane {ECO:0000250}; Multi-pass membrane protein {ECO:0000250}. Note=Surface of oil bodies. Oleosins exist at a monolayer lipid/water interface (By similarity). {ECO:0000250}.
GO process: lipid storage (IMP); response to freezing (IMP); seed germination (IGI); seed oilbody biogenesis (IMP)
GO component: integral component of membrane (IEA); monolayer-surrounded lipid storage body (IDA)
Domains: Oleosin